Glycolate degradation in Escherichia coli O157:H7

Class: Organic acid metabolism

Sub-pathway: 3-phospho-D-glycerate from glycolate
Step 2 of 4: Glyoxylate carboligase, gene gcl (Z0661), UniProt P0AEP8, EC 4.1.1.47
  2 glyoxylate + H(+) = 2-hydroxy-3-oxopropanoate + CO2 [RHEA:10136]
  Cofactors: Mg(2+), thiamine diphosphate
  Function: Catalyzes the condensation of two molecules of glyoxylate to give 2-hydroxy-3-oxopropanoate (also termed tartronate semialdehyde).
